Schematic and mathematical representations of the main model assumptions
Emergence of tissue polarization from synergy of intracellular and extracellular auxin signaling. Krzysztof Wabnik, et al. Mol Syst Biol. 2010;6:447-447. PMC3018162, F1

Schematic and mathematical representations of the main model assumptions. (A) Schematic and mathematical representations of auxin transport between cells (i, j) and cell wall interfaces (ij, ji, ik, and il). IAAi describes the mean auxin concentration in the ith cell; whereas IAAij and IAAji determine the auxin concentrations in discrete wall compartments (ij and ji). The functions fin+/fin− and fout+/fout− are used to evaluate the fractions of auxin in the cell and in the cell wall. Dashed arrows indicate the rate of passive auxin diffusion into the cell and pIAAH describes the membrane permeablility for protonated auxin. Da is the diffusion coefficient of auxin between neighboring wall compartments. pPIN and pAUX are parameters that determine PIN- and AUX/LAX-dependent efflux and influx of auxin across the plasma membrane, respectively. PINij/PINji and AUXij/AUXji are PIN (red) and AUX/LAX (blue) levels, respectively, in neighboring plasma membranes. (B) Schematic and mathematical representations of intracellular auxin perception: auxin-induced carrier synthesis (solid black arrows) and basic carrier degradation (dashed black arrows). The αPIN and αAUX are the rates of auxin-dependent PIN and AUX/LAX expression, respectively. The degradation rates of PIN and AUX/LAX proteins are given by parameters δPIN and δAUX. (C) Schematic and mathematical representations of auxin carrier trafficking. The rates of endo- and exocytosis affect carrier abundance at the plasma membrane. PINi corresponds to the PIN level at the plasma membrane of the ith cell (red arrows) and AUXi determines the AUX/LAX level (blue arrows) in the ith cells. The base rates for PIN exocytosis and PIN endocytosis are kexo and kendo, whereas aexo and aendo similarly correspond to AUX/LAX recycling rates. The component khij determines the inhibitory effect of auxin on the PIN internalization at a given cell side. (D) Schematic and mathematical representations of extracellular receptor-based auxin signaling pathway for modulation of PIN trafficking. Two adjacent cells share a common pool of extracellular auxin receptors denoted as 2RT=Cij+Cji+Rij+Rji, where Cij and Cji represent the levels of the auxin-bound receptor in the discrete wall compartments facing the surfaces of the adjacent cells i and j. Rij and Rji correspond to the levels of free receptors that undergo diffusion between common wall compartments (DR). The auxin receptors are activated by auxin via direct binding at the cell surface and transfer an inhibitory signal to regulate PIN internalization rates (khij and khji) that is linked with their temporal immobilization at a given side of the cells (DC∼0). The green bars represent auxin concentrations in the discrete cell wall compartments.

Automatic matches of the figure's words to Homo sapiens gene names (unchecked): GAA, SI, IK
